A lipid-related gene of Arabidopsis thaliana (LIPID MAPS Proteome Database).

EC Number: 1.1.1.146
Catalytic Activity: An 11-beta-hydroxysteroid + NADP(+) = an 11- oxosteroid + NADPH. {ECO:0000269 PubMed:17074428}.
Disruption Phenotype: Semidwarf phenotype with reduced sensitivity to brassinosteroids (BRs) and enhanced sensitivity to abscisic acid (ABA) during germination. {ECO:0000269 PubMed:17616511}.
Function: Catalyzes 11-beta, 17-beta-hydroxysteroid and reduces 17-beta-ketosteroids. Involved in regulating plant growth and development, probably promoting or mediating brassinosteroid effects. Plays a role during seed maturation. {ECO:0000269 PubMed:17074428, ECO:0000269 PubMed:17616511, ECO:0000269 PubMed:19542545}.
Induction: By brassinosteroids (BRs). Up-regulated by LEC2. {ECO:0000269 PubMed:17616511, ECO:0000269 PubMed:19542545}.
Similarity: Belongs to the short-chain dehydrogenases/reductases (SDR) family. {ECO:0000305}.
Subcellular Location: Lipid droplet. Membrane; Single-pass type II membrane protein.
Tissue Specificity: Expressed in the above-ground part of seedlings, especially in the vascular tissues. Also detected in the buds and silique pedicels. Highly induced in oil-accumulating tissues of maturing seeds. {ECO:0000269 PubMed:17616511, ECO:0000269 PubMed:19542545}.
Reactome pathways: Glucocorticoid biosynthesis; Metabolism; Metabolism of lipids and lipoproteins; Metabolism of steroid hormones and vitamin D
GO function: 11-beta-hydroxysteroid dehydrogenase (NADP+) activity (IEA)
GO process: steroid biosynthetic process (IEA)
GO component: integral component of membrane (IEA); lipid particle (IEA)
Domains: Glucose/ribitol dehydrogenase; NAD(P)-binding domain; Short-chain dehydrogenase/reductase SDR; Short-chain dehydrogenase/reductase, conserved site

The entry described above is HSD1, hydroxysteroid dehydrogenase 1 (Arabidopsis thaliana).